A biochemical reaction

## Equation
ent-Isokaurene + Oxygen + [Reduced NADPH---hemoprotein reductase] <=> ent-2alpha-Hydroxyisokaurene + H2O + [Oxidized NADPH---hemoprotein reductase]

## Compounds
  H2O (C00001, H2O)
  Oxygen (C00007, O2)
  [Reduced NADPH---hemoprotein reductase] (C03024)
  [Oxidized NADPH---hemoprotein reductase] (C03161)
  ent-Isokaurene (C20145, C20H32)
  ent-2alpha-Hydroxyisokaurene (C20146, C20H32O)

## Substrate-product pairs
  ent-Isokaurene / ent-2alpha-Hydroxyisokaurene (RC00478)

## Pathways
  Diterpenoid biosynthesis (map00904)
  Biosynthesis of secondary metabolites (map01110)

This reaction is ent-isokaurene,[reduced NADPH---hemoprotein reductase]:oxygen oxidoreductase.
KEGG reaction R09861

## Enzymes
  ent-isokaurene C2/C3-hydroxylase (EC 1.14.14.76)
  Transferred to 1.14.14.76 (EC 1.14.13.143)

## Orthologs
  ent-isokaurene hydroxylase (CYP71Z6, K16083)

## Comment
  the first step of two-step reaction (see R12058, R09861+R11978)

## Cross-references
  RHEA: 31950
